Pathway figure: Potential Role of Ferroptosis in Systemic Lupus Erythematosus
Paper: The Potential Role of Ferroptosis in Systemic Lupus Erythematosus. Qian Chen, et al. Front Immunol. 2022;13:855622. PMC9068945, F1
Possible Homo sapiens genes, matched automatically to the figure's text: INPP5E, PRKAA1, PRKAA2, PRKAB1, PRKAB2, PRKAG1, PRKAG2, PRKAG3, PUM3, GPX4, S100A4, ATL1, AIFM2

Caption: Regulatory pathways of ferroptosis. The figure briefly shows the representative pathways of ferroptosis, which are also involved in immune response and autoimmunity. GSH-GPX4, FSP1-CoQ10, and GCH1-BH4 pathways are considered as the three major stand-alone mechanisms modulating ferroptosis. The micronutrient selenium is required for biosynthesis of GPX4. CoQ10 is another important antioxidant molecule which can be reduced to CoQ10H2 by FSP1 and hence protect the cells from ferroptosis. The GCH1-BH4 axis suppresses ferroptosis by regulating the antioxidant BH4, CoQ10, and lipid peroxidation. In addition, AMPK plays an energy stress-mediated protective role against ferroptosis. Further, the mevalonate pathway can generate anti-ferroptotic biomolecules such as CoQ10 and IPP to participate in ferroptosis regulation. FSP1, ferroptosis suppressor protein 1; GCH1; GTP cyclohydrolase-1; BH4, tetrahydrobiopterin; Se, selenium; TfR, transferrin receptor; PUFA, polyunsaturated fatty acid; PL-PUFA, phospholipid containing polyunsaturated fatty acid chain. IPP, isopentenyl-pyrophosphate.
